Ruffle
Organism: Homo sapiens
Source: UniProt location, location

Members (53):
- ACTN1, APPL1, APPL2, ARAP1, ARAP3, ARF6, ARHGEF26, ARHGEF7, BAIAP2, C2CD5, CAPG, CARMIL2, CD2AP, CDK6, CLIP1, COBL, CTTN, CYFIP1, DBNL, FGD1, GNAS, INPP5E, ITGB1BP1, KIF18A, KLHL2, KLHL41, LIMA1, MEFV, MKLN1, MTM1, MTSS2, MYO10, NHERF1, NME2, PALLD, PARD6A, PIP5K1A, PLCG1, PODXL, PTK6, RAB22A, RAB40B, RAB5A, RINL, ROCK1, SAMSN1, SCIMP, SNX5, SNX9, TLR4
- TMEM87A, VIL1, WIPF1